Ortholog: nicotinic acetylcholine receptor delta
KEGG ortholog K04816
Symbol: CHRND

## Pathways
  Neuroactive ligand-receptor interaction (map04080)

## Diseases
  Congenital myasthenic syndrome (H00770)
  Multiple pterygium syndrome (H00986)

## Functional classification
  KEGG Orthology (KO) > Brite Hierarchies > Protein families: signaling and cellular processes > Ion channels
  Ion channels > Ligand-gated channels > Acetylcholine (nicotinic)

## Genes in model organisms
  Homo sapiens (human): CHRND
  Mus musculus (house mouse): Chrnd
  Rattus norvegicus (rat): Chrnd
  Danio rerio (zebrafish): chrnd

## Cross-references
  GO: 0004889 0015464
  TC: 1.A.9.1

## References
  Rudell JC et al. Determinants in the beta and delta subunit cytoplasmic loop regulate Golgi trafficking and surface expression of the muscle acetylcholine receptor. J Biol Chem 289:203-14 (2014) doi:10.1074/jbc.M113.502328
  Luther MA et al. A muscle acetylcholine receptor is expressed in the human cerebellar medulloblastoma cell line TE671. J Neurosci 9:1082-96 (1989) PMID:2564429
